Organism: Thioalkalivibrio sulfidiphilus (strain HL-EbGR7)

Sub-pathway: precorrin-2 from uroporphyrinogen III
Step 1 of 1: Siroheme synthase, gene cysG (Tgr7_2173), UniProt B8GUD3, EC 2.1.1.107, 1.3.1.76, 4.99.1.4
  uroporphyrinogen III + 2 S-adenosyl-L-methionine = precorrin-2 + 2 S-adenosyl-L-homocysteine + H(+) [RHEA:32459]
  precorrin-2 + NAD(+) = sirohydrochlorin + NADH + 2 H(+) [RHEA:15613]
  siroheme + 2 H(+) = sirohydrochlorin + Fe(2+) [RHEA:24360]
  Function: Multifunctional enzyme that catalyzes the SAM-dependent methylations of uroporphyrinogen III at position C-2 and C-7 to form precorrin-2 via precorrin-1. Then it catalyzes the NAD-dependent ring dehydrogenation of precorrin-2 to yield sirohydrochlorin. Finally, it catalyzes the ferrochelation of sirohydrochlorin to yield siroheme.
  Evidence for the pathway: by sequence model

Sub-pathway: sirohydrochlorin from precorrin-2
Step 1 of 1: Siroheme synthase, gene cysG (Tgr7_2173), UniProt B8GUD3, EC 2.1.1.107, 1.3.1.76, 4.99.1.4
  uroporphyrinogen III + 2 S-adenosyl-L-methionine = precorrin-2 + 2 S-adenosyl-L-homocysteine + H(+) [RHEA:32459]
  precorrin-2 + NAD(+) = sirohydrochlorin + NADH + 2 H(+) [RHEA:15613]
  siroheme + 2 H(+) = sirohydrochlorin + Fe(2+) [RHEA:24360]
  Function: Multifunctional enzyme that catalyzes the SAM-dependent methylations of uroporphyrinogen III at position C-2 and C-7 to form precorrin-2 via precorrin-1. Then it catalyzes the NAD-dependent ring dehydrogenation of precorrin-2 to yield sirohydrochlorin. Finally, it catalyzes the ferrochelation of sirohydrochlorin to yield siroheme.
  Evidence for the pathway: by sequence model

Pathway: adenosylcobalamin biosynthesis (cofactor biosynthesis) in Thioalkalivibrio sulfidiphilus (strain HL-EbGR7).
